# mycophenolic acid
Type: natural product, approved drug

Targets:
1. inosine monophosphate dehydrogenase 1 [IMPDH1] (inhibitor, inhibition; pIC50 7.7; human; PMID 1967654)
2. inosine monophosphate dehydrogenase 2 [IMPDH2] (inhibitor, inhibition; pIC50 7.7; human; PMID 1967654)